Pathway figure: Fatty Acid Elongation and Cuticular Wax BiosynthesisPathways for the formation in epidermal cells of very long chain fatty acyl-CoAs (VLCFAs) and cuticular waxes
Paper: Acyl-Lipid Metabolism. Yonghua Li-Beisson, et al. Arabidopsis Book. 2013;11:e0161. PMC3563272, F9
Possible Homo sapiens genes, matched automatically to the figure's text: CER1

Caption: Fatty Acid Elongation and Cuticular Wax BiosynthesisPathways for the formation in epidermal cells of very long chain fatty acyl-CoAs (VLCFAs) and cuticular waxes. Analogous FA elongation pathways occur in all cells to produce VLCFA for sphingolipids, and in seeds for elongation of 18:1 to 20:1 and 2:1. Saturated C16 and C18 fatty acids, produced in the plastid (FAS), are esterifed to coenzyme A (CoA) by LACS. 16:0- and 18:0-CoA esters are elongated by reiteratively adding a two-carbon unit to the carboxy terminal to generate VLCFA wax precursors between 20 and 34 carbons in length. The endoplasmic reticulum (ER)-associated fatty acid elongase consists of four enzymatic activities (KCS, KCR, HACD, and ECR) that work sequentially to elongate the fully saturated acyl-CoA chains. Once the VLCFAs are synthesized, they are converted to cuticular waxes by the coordinated activities of a number of enzymes. A proportion of the elongated acyl-CoAs are hydrolyzed by a thioesterase to release free fatty acids. Conversely, free VLCFAs can be reactivated into CoA esters by LACS1. However, most of the elongated fatty acyl-CoAs enter one of two wax biosynthetic pathways: an alkane-forming pathway (also known as the decarbonylation pathway) that produces aldehydes, alkanes, secondary alcohols, and ketones, and a primary alcohol forming pathway (also known as the acyl reduction pathway) that produces primary alcohols and wax esters. The waxes are transported to the plasma membrane (PM) by an unknown mechanism, and transport across the PM is facilitated by ABC transporters (CER5 and ABCG). Lipid transfer proteins (LTPs) may be involved in transport of waxes across the cell wall in order to reach the final destination at the cuticle. The elongase, decarbonylation, and acyl reduction pathways are localized to the ER or ER membrane, however the location of the LACS enzymes has yet to be established.Abbreviations: ABCG, ATP-binding cassette transporter G subfamily; ACC, acetyl-CoA carboxylase (Cytosolic; Homomeric); ACT, acyl-CoA thioesterase; ADC, aldehyde decarbonylase; AIcFAR, alcohol-forming fatty acyl-CoA reductase; AIdFAR, aldehyde-forming fatty acyl-CoA reductase; ATP-CL-α(β), ATP citrate lyase α(β) subunit; CER5, ECERIFERUM 5; ECR, enoyl-CoA reductase; HACD, hydroxyacyl-CoA dehydrase; KCS, ketoacyl-CoA synthase; KCR, ketoacyl-CoA reductase; LACS, long-chain acyl-CoA synthetase; LTP, lipid transfer protein; LTPG, GPl-anchored lipid transfer protein; MAH, midchain alkane hydroxylase; MAO, midchain alkanol oxidase; VLCFA, very long-chain fatty acid; WSD, bifunctional wax ester synthase/diacylglycerol acyltransferase.For additional details on genes involved in these reactions, please see http://aralip.plantbiology.msu.edu/pathways/fatty_acid_elongation_wax_biosynthesis
